Reaction: NADH + H(+) + hexanal = hexan-1-ol + NAD(+)
Mass and charge balanced.
Compounds:
- NADH (MNXM10; chebi:57945), C21H27N7O14P2, charge -2, SMILES NC(=O)C1=CN([C@@H]2O[C@H](COP(=O)([O-])OP(=O)([O-])OC[C@H]3O[C@@H](N4C=NC5=C4N=CN=C5N)[C@H](O)[C@@H]3O)[C@@H](O)[C@H]2O)C=CC1
- H(+) (MNXM1; mnx:PROTON), H, charge 1, SMILES [H+]
- hexanal (MNXM8718; chebi:88528), C6H12O, charge 0, SMILES CCCCCC=O
- hexan-1-ol (MNXM18358; chebi:87393), C6H14O, charge 0, SMILES CCCCCCO
- NAD(+) (MNXM8; chebi:57540), C21H26N7O14P2, charge -1, SMILES NC(=O)C1=CC=C[N+]([C@@H]2O[C@H](COP(=O)([O-])OP(=O)([O-])OC[C@H]3O[C@@H](N4C=NC5=C4N=CN=C5N)[C@H](O)[C@@H]3O)[C@@H](O)[C@H]2O)=C1

The same reaction in each source database:
- MetaCyc: hexan-1-ol + NAD+ <= 1-hexanal + NADH + H+
- Rhea: hexan-1-ol + NAD(+) = hexanal + NADH + H(+)
- SABIO-RK: NAD+ + 1-Hexanol = NADH + H+ + Hexanal
- ModelSEED: NAD + hexanol = NADH + H+ + hexanal

Names: HEXANOL-RXN.c; alcohol dehydrogenase; alcohol dehydrogenase (NADP(+)); aldose reductase
EC numbers: 1.1.1; 1.1.1.-; 1.1.1.1 (alcohol dehydrogenase); 1.1.1.2 (alcohol dehydrogenase (NADP(+))); 1.1.1.21 (aldose reductase)
Source identifiers: MetaCyc HEXANOL-RXN, Rhea 60972, SABIO-RK 7706, ModelSEED rxn19093
MetaNetX MNXR115960
